Anhydrorhodovibrin (cpd14608) in ModelSEED biochemistry

formula C41H58O, charge 0, mass 566.0; SMILES COC(C)(C)C/C=C/C(C)=C/C=C/C(C)=C/C=C/C(C)=C/C=C/C=C(C)/C=C/C=C(C)/C=C/C=C(\C)CCC=C(C)C; InChIKey OCDSWQXGIQUZCF-AGVJHCIFSA-N

Synonyms: 1-methoxy-3,4-didehydrolycopene

KEGG C15877; MetaCyc CPD-12612

Formed in:
- S-Adenosyl-L-methionine + 3,4-Dehydrorhodopin <=> S-Adenosyl-homocysteine + H+ + Anhydrorhodovibrin (rxn07352, EC 2.1.1.-, 2.1.1.210)
Consumed in:
- H2O + Anhydrorhodovibrin <=> Rhodovibrin (rxn07353, EC 4.2.1.131)